Organism: Homo sapiens

Ligands in cell-cell communication lists:
(-)-Morphine: listed by MetaLinksDB; metabolite binding; score 382
2-Arachidonyl Glycerol ether: listed by MetaLinksDB; metabolite binding; score 266; score 205
ADCYAP1 (Pituitary adenylate cyclase-activating polypeptide): listed by NicheNet v1; predicted
ADM (Pro-adrenomedullin): listed by NicheNet v1; predicted
ADM2 (Protein ADM2): listed by NicheNet v1; predicted
AVP (Vasopressin-neurophysin 2-copeptin): listed by NicheNet v1; predicted
Acetaldehyde: listed by MetaLinksDB; metabolite binding; score 322
Adenosine: listed by MetaLinksDB; metabolite binding; score 237
Alfentanil: listed by MetaLinksDB; metabolite binding; score 273
Amitriptyline: listed by MetaLinksDB; metabolite binding; score 286
Amoxapine: listed by MetaLinksDB; metabolite binding; score 214
Amphetamine: listed by MetaLinksDB; metabolite binding; score 275
Anandamide: listed by MetaLinksDB; metabolite binding; score 211
CALCA (Calcitonin gene-related peptide 1): listed by NicheNet v1; predicted
CALCB (Calcitonin gene-related peptide 2): listed by NicheNet v1; predicted
CGA (Glycoprotein hormones alpha chain): listed by NicheNet v1; predicted
CRH (Corticotropin-releasing hormone): listed by NicheNet v1; predicted
Carvedilol: listed by MetaLinksDB; metabolite binding; score 274
Chlorpromazine: listed by MetaLinksDB; metabolite binding; score 267
Ciprofloxacin: listed by MetaLinksDB; metabolite binding; score 282
Clenbuterol: listed by MetaLinksDB; metabolite binding; score 276
Cyclohexylamine: listed by MetaLinksDB; metabolite binding; score 307
D-Mannose: listed by MetaLinksDB; metabolite binding; score 322
Desipramine: listed by MetaLinksDB; metabolite binding; score 280
Dopamine: listed by MetaLinksDB; metabolite binding; score 274
FSHB (Follitropin subunit beta): listed by NicheNet v1; predicted
GCG (Pro-glucagon): listed by NicheNet v1; predicted
GHRH (Somatoliberin): listed by NicheNet v1; predicted
GIP (Gastric inhibitory polypeptide): listed by NicheNet v1; predicted
Glycine: listed by MetaLinksDB; metabolite binding; score 283
Histamine: listed by MetaLinksDB; metabolite binding; score 374; metabolite activation
IAPP (Islet amyloid polypeptide): listed by NicheNet v1; predicted
INSL3 (Insulin-like 3): listed by NicheNet v1; predicted
LHB (Lutropin subunit beta): listed by NicheNet v1; predicted
Norepinephrine: listed by MetaLinksDB; metabolite binding; score 412
Nortriptyline: listed by MetaLinksDB; metabolite binding; score 286
Oxymetazoline: listed by MetaLinksDB; metabolite binding; score 270
PA(16:0/16:0): listed by MetaLinksDB; metabolite binding; score 322
PE(16:0/16:0): listed by MetaLinksDB; metabolite binding; score 322
POMC (Pro-opiomelanocortin): listed by NicheNet v1; predicted
PTH (Parathyroid hormone): listed by NicheNet v1; predicted
PTHLH (Parathyroid hormone-related protein): listed by NicheNet v1; predicted
Palmitic acid: listed by MetaLinksDB; metabolite binding; score 467; metabolite activation
Polyoxyethylene 40 monostearate: listed by MetaLinksDB; metabolite binding; score 287
Prazosin: listed by MetaLinksDB; metabolite binding; score 366
Prostaglandin E1: listed by MetaLinksDB; metabolite binding; score 271
Prostaglandin E2: listed by MetaLinksDB; metabolite binding; score 309
RLN1 (Prorelaxin H1): listed by NicheNet v1; predicted
RLN2 (Prorelaxin H2): listed by NicheNet v1; predicted
RLN3 (Relaxin-3): listed by NicheNet v1; predicted
Retinal: listed by MetaLinksDB; metabolite binding; score 322
SCT (Secretin): listed by NicheNet v1; predicted
Serotonin: listed by MetaLinksDB; metabolite binding; score 310
TSHB (Thyrotropin subunit beta): listed by NicheNet v1; predicted
Tamsulosin: listed by MetaLinksDB; metabolite binding; score 325
Thioproperazine: listed by MetaLinksDB; metabolite binding; score 275
Thymidine: listed by MetaLinksDB; metabolite binding; score 205
Trazodone: listed by MetaLinksDB; metabolite binding; score 209
Trehalose: listed by MetaLinksDB; metabolite binding; score 322
VIP (VIP peptides): listed by NicheNet v1; predicted
Valsartan: listed by MetaLinksDB; metabolite binding; score 417; metabolite activation
beta-Ionone: listed by MetaLinksDB; metabolite binding; score 322

Receptor: GPR27
Protein name: Probable G protein-coupled receptor 27